MNXR201906: reaction in the MetaNetX namespace

Reaction: 2 oxidized [2Fe-2S]-[ferredoxin] + 8-hydroxysalvigenin + H2O = 2 reduced [2Fe-2S]-[ferredoxin] + O2 + salvigenin
Not balanced or not checked.
Compounds:
- oxidized [2Fe-2S]-[ferredoxin] (MNXM1089881; rheaG:10000)
- 8-hydroxysalvigenin (MNXM73027; chebi:192704), C18H16O7, charge 0, SMILES COC1=CC=C(C2=CC(=O)C3=C(O2)C(O)=C(OC)C(OC)=C3O)C=C1
- H2O (WATER; mnx:WATER), H2O, charge 0, SMILES [H]O[H]
- reduced [2Fe-2S]-[ferredoxin] (MNXM1089882; rheaG:10001)
- O2 (MNXM735438; chebi:15379), O2, charge 0, SMILES O=O
- salvigenin (MNXM81447; chebi:192703), C18H16O6, charge 0, SMILES COC1=CC=C(C2=CC(=O)C3=C(C=C(OC)C(OC)=C3O)O2)C=C1

The same reaction in each source database:
- Rhea 73455: salvigenin + 2 reduced [2Fe-2S]-[ferredoxin] + O2 + 2 H(+) = 8-hydroxysalvigenin + 2 oxidized [2Fe-2S]-[ferredoxin] + H2O
